A KEGG ortholog group

[Functional classification]
KEGG Orthology (KO) > Not Included in Pathway or Brite > Unclassified: metabolism > Enzymes with EC numbers
Enzymes > 2. Transferases > 2.3  Acyltransferases > 2.3.1  Transferring groups other than aminoacyl groups > 2.3.1.33  this ortholog

This ortholog is histidine N-acetyltransferase.
KEGG ortholog K22888
Symbol: HISAT
EC: 2.3.1.33

[Genes in model organisms]
Homo sapiens (human): NAT16
Danio rerio (zebrafish): nat16, nat16l

[Cross-references]
GO: 0047981

[References]
Yamada S and Arikawa S. An ectotherm homologue of human predicted gene NAT16 encodes histidine N-acetyltransferase responsible for Nalpha-acetylhistidine synthesis. Biochim Biophys Acta 1840:434-42 (2014) doi:10.1016/j.bbagen.2013.10.004
